Receptor: Notch3
Organism: Mus musculus
Protein name: Neurogenic locus notch homolog protein 3

Ligands in cell-cell communication lists:
- Dll1 (Delta-like protein 1): listed by Baccin 2020, Cain 2020, CellChatDB v2, CellTalkDB, ConnectomeDB2025, LIANA mouse consensus, NicheNet v1, OmniPath ligrecextra, Skelly 2018, Yuzwa 2016; NOTCH signalling; cell-cell contact; stimulation; membrane ligand; curators' verdict: correct; PMID 22353464, 19398556, 11006133, 12482954, 18182388, 21685328
- Dll4 (Delta-like protein 4): listed by Baccin 2020, Cain 2020, CellChatDB v2, CellTalkDB, ConnectomeDB2025, Ding 2016, LIANA mouse consensus, NicheNet v1, OmniPath ligrecextra, Skelly 2018; NOTCH signalling; cell-cell contact; inferred from the human pair; stimulation; membrane ligand; curators' verdict: correct; PMID 22353464, 29230914, 18182388, 15137944, 19494260, 29910816
- Jag1 (Protein jagged-1): listed by Baccin 2020, Cain 2020, CellChatDB v2, CellTalkDB, ConnectomeDB2025, LIANA mouse consensus, NicheNet v1, OmniPath ligrecextra, Skelly 2018, Yuzwa 2016; NOTCH signalling; cell-cell contact; stimulation; membrane ligand; curators' verdict: correct; PMID 22353464, 10551863, 7697721, 11006133, 12482954, 14714274, 18182388, 19147503, 16921404, 18660822, 22363130, 22330899, 22487239
- Jag2 (Protein jagged-2): listed by Baccin 2020, Cain 2020, CellChatDB v2, CellTalkDB, ConnectomeDB2025, LIANA mouse consensus, NicheNet v1, OmniPath ligrecextra, Skelly 2018, Yuzwa 2016; NOTCH signalling; cell-cell contact; stimulation; GrowthFactor; membrane ligand; curators' verdict: not expressed; PMID 22353464, 17081781, 11006133, 18182388, 21071413, 10958687, 16713569, 16921404, 18988627, 23331499
- Dll3 (Delta-like protein 3): listed by Cain 2020, CellChatDB v2, CellTalkDB, LIANA mouse consensus, NicheNet v1, OmniPath ligrecextra, Skelly 2018; NOTCH signalling; cell-cell contact; stimulation; PMID 22353464, 21506125, 16921404, 29910816
- Dlk1 (Protein delta homolog 1): listed by Cain 2020, CellChatDB v2, CellTalkDB, LIANA mouse consensus, NicheNet v1, Skelly 2018; NOTCH signalling; cell-cell contact; PMID 22353464
- Psen1 (Presenilin-1): listed by Cain 2020, CellTalkDB, LIANA mouse consensus, NicheNet v1, OmniPath ligrecextra, Skelly 2018; predicted; stimulation; PMID 11518718
- Thbs2 (Thrombospondin-2): listed by Baccin 2020, Cain 2020, CellTalkDB, LIANA mouse consensus, OmniPath ligrecextra, Skelly 2018; ecm ligand; curators' verdict: correct; PMID 19147503
- Egfl7 (Epidermal growth factor-like protein 7): listed by CellTalkDB, ConnectomeDB2025; inferred from the human pair; PMID 19503073
- Scgb3a1 (Secretoglobin family 3A member 1): listed by LIANA mouse consensus, NicheNet v1; predicted
- Adam10 (Disintegrin and metalloproteinase domain-containing protein 10): listed by CellTalkDB; PMID 24842903
- Comp (Cartilage oligomeric matrix protein): listed by CellTalkDB; PMID 30502484
- Copa (Coatomer subunit alpha): listed by NicheNet v1; predicted
- Gzmb (Granzyme B(G,H)): listed by NicheNet v1; predicted
- Nid1 (Nidogen-1): listed by NicheNet v1; predicted
- Ntn1 (Netrin-1): listed by NicheNet v1; predicted
- Ntn3 (Netrin-3): listed by NicheNet v1; predicted
- Q925U3: listed by OmniPath ligrecextra; PMID 22353464
- Ret (Proto-oncogene tyrosine-protein kinase receptor Ret): listed by NicheNet v1; predicted
- Ybx1 (Y-box-binding protein 1): listed by ConnectomeDB2025; inferred from the human pair; PMID 30321499